MNXR187158: farnesoate epoxidase

Reaction: juvenile hormone III carboxylate + Flavin + H2O = Reduced flavin + (2E,6E)-farnesoate + O2
Not balanced or not checked.
EC numbers: 1.14.14.128 (farnesoate epoxidase)

The same reaction in each source database:
- ModelSEED rxn46921: O2 + Farnesoic acid + Reduced flavin = H2O + H+ + Flavin + Juvenile hormone III acid
